Polycystic liver disease
KEGG disease H00545
Category: Congenital malformation

Isolated polycystic liver disease is an inherited disorder in which cysts occur only in the liver without renal involvement. The two genes, PRKCSH, encoding hepatocystin, and SEC63, are found in patients with isolated polycystic liver disease.

[Genes]
(PCLD1) PRKCSH (PRKCSH beta subunit of glucosidase II)
(PCLD2) SEC63 (SEC63 protein translocation regulator)
(PCLD3) ALG8 (ALG8 alpha-1,3-glucosyltransferase)
(PCLD4) LRP5 (LDL receptor related protein 5)

[Pathways]
Protein processing in endoplasmic reticulum (hsa04141)

[Classification]
Human diseases in ICD-11 classification > 13 Diseases of the digestive system > Diseases of liver > DB99  Certain specified diseases of liver

[Comment]
For disorders in which liver cysts occur together with kidney cysts, see polycystic kidney disease (H00542).

[Cross-references]
ICD-11: DB99.10
MeSH: C536330
OMIM: 174050 617004 617874 617875

[References]
Strazzabosco M and Somlo S. Polycystic liver diseases: congenital disorders of cholangiocyte signaling. Gastroenterology 140:1855-9, 1859.e1 (2011) doi:10.1053/j.gastro.2011.04.030
Temmerman F et al. Systematic review: the pathophysiology and management of polycystic liver disease. Aliment Pharmacol Ther 34:702-13 (2011) doi:10.1111/j.1365-2036.2011.04783.x
Li A et al. Mutations in PRKCSH cause isolated autosomal dominant polycystic liver disease. Am J Hum Genet 72:691-703 (2003) PMID:12529853 [PCLD1]
Davila S et al. Mutations in SEC63 cause autosomal dominant polycystic liver disease. Nat Genet 36:575-7 (2004) PMID:15133510 [PCLD2]
Besse W et al. Isolated polycystic liver disease genes define effectors of polycystin-1 function. J Clin Invest 127:1772-1785 (2017) PMID:28375157 [PCLD3]
Cnossen WR et al. Whole-exome sequencing reveals LRP5 mutations and canonical Wnt signaling associated with hepatic cystogenesis. Proc Natl Acad Sci U S A 111:5343-8 (2014) PMID:24706814 [PCLD4]
